MNXR123802: amine N-methyltransferase

Reaction: S-adenosyl-L-homocysteine + (R)-nicotine isomethonium ion = S-adenosyl-L-methionine + (R)-nicotine
Mass and charge balanced.
EC numbers: 2.1.1.49 (amine N-methyltransferase)

The same reaction in each source database:
- MetaCyc RXN66-82: S-adenosyl-L-methionine + (R)-nicotine => (R)-nicotine isomethonium ion + S-adenosyl-L-homocysteine
- ModelSEED rxn47472: S-Adenosyl-L-methionine + (R)-Nicotine = S-Adenosyl-homocysteine + N-methylnicotinium ion
